Phenthoate
KEGG compound C14429
Also called: Fenthoate

Properties
- Formula: C12H17O4PS2
- Exact mass: 320.0306
- Mol weight: 320.3647

Classification
- Pesticides > Pesticides > Insecticides > Organophosphorus insecticides

Cross-references
- CAS: 2597-03-7
- PubChem: 17395429
- ChEBI: 34917
- NIKKAJI: J3.033C
